A KEGG ortholog group

[Pathways]
* Viral life cycle - HIV-1 (map03250)
* Transcriptional misregulation in cancer (map05202)

[Functional classification]
* KEGG Orthology (KO) > Brite Hierarchies > Protein families: metabolism > Protein kinases
* KEGG Orthology (KO) > Brite Hierarchies > Protein families: genetic information processing > Transcription machinery
* Enzymes > 2. Transferases > 2.7  Transferring phosphorus-containing groups > 2.7.11  Protein-serine/threonine kinases > 2.7.11.22  cyclin-dependent kinase
* Enzymes > 2. Transferases > 2.7  Transferring phosphorus-containing groups > 2.7.11  Protein-serine/threonine kinases > 2.7.11.23  [RNA-polymerase]-subunit kinase
* Protein kinases > Serine/threonine kinases: CMGC group > CDK family
* Transcription machinery > Eukaryotic type > RNA polymerase II system > Other transcription-related factors > Super elongation complex (SEC)
* Transcription machinery > Eukaryotic type > RNA polymerase II system > Other transcription-related factors > Brd4/P-TEFb complex
* Transcription machinery > Eukaryotic type > RNA polymerase II system > Other transcription-related factors > 7SK RNP complex

The ortholog described above: cyclin-dependent kinase 9
KEGG ortholog K02211
Symbol: CDK9
EC: 2.7.11.22, 2.7.11.23

[Genes in model organisms]
* Homo sapiens (human): CDK9
* Mus musculus (house mouse): Cdk9
* Drosophila melanogaster (fruit fly): Cdk9
* Caenorhabditis elegans (nematode): cdk-9
* Rattus norvegicus (rat): Cdk9
* Danio rerio (zebrafish): cdk9

[Cross-references]
* GO: 0004693 0008353

[References]
* Cojocaru M et al. Transcription factor IIS cooperates with the E3 ligase UBR5 to ubiquitinate the CDK9 subunit of the positive transcription elongation factor B. J Biol Chem 286:5012-22 (2011) PMID:21127351
